Possible Homo sapiens genes, matched automatically to the figure's text: MT-CO2, ATM, VCAM1, ICAM1, CD163, NLRP3

Caption: Roles of apoptosis in atherosclerosis (AS). In vascular endothelial cell (VEC), high glucose (HG) and oxidized low-density lipoprotein (ox-LDL) activate Caspase-3 through nuclear factor-κB (NF-κB) pathway, leading to apoptosis of VEC. Concurrently, exposure to radiation results in DNA fragmentation, which halts the cell cycle. Furthermore, radiation can stimulate the production of ceramide, thereby activating the stress-activated protein kinase 1 (SEK1)/c-Jun N-terminal kinase (JNK)/c-Jun signaling pathway. In vascular smooth muscle cell (VSMC), nitric oxide (NO) produced by VEC interacts with reactive oxygen species (ROS) to form ONOO−, which subsequently activates Caspase-3 and promotes apoptosis in VSMC. Additionally, NO derived from macrophages enhances the interaction between Fas/FasL on VSMC and macrophages, facilitating VSMC apoptosis. Moreover, ox-LDL promotes the translocation of Fas to the cell membrane, further inducing apoptosis in VSMC. In macrophages, both ox-LDL and ferrylhemoglobin induce endoplasmic reticulum (ER) stress and activate caspases, leading to apoptosis. ATM: ataxia telangiectasia-mutated; DNA-PK: DNA-dependent protein kinase; PI3K: phosphoinositide 3-kinase; COX2: cyclooxygenase 2; LOX-1 lectin-type oxidized LDL receptor 1; VCAM-1: vascular cell adhesion molecule-1; ICAM-1: intercellular cell adhesion molecule-1; PRR: pattern recognition receptor; NLRP3: NLR family pyrin domain-containing protein 3; CD163: cluster of differentiation 163
Paper: Distinct types of regulated cell death in atherosclerosis. Danyi Cao, et al. J Pharm Anal. 2026 Apr;16(4). PMC13099948, F1
Pathway figure: Apoptosis in atherosclerosis (AS)
